Pathway: butanoate metabolism
Organism: Burkholderia thailandensis (strain ATCC 700388 / DSM 13276 / CCUG 48851 / CIP 106301 / E264)

Class: Lipid metabolism

Member: D-(-)-3-hydroxybutyrate oligomer hydrolase, gene BTH_I1420, UniProt Q2SYN3, EC 3.1.1.22
  (3R)-hydroxybutanoate dimer + H2O = 2 (R)-3-hydroxybutanoate + H(+) [RHEA:10172]
  Location: Secreted
  Evidence for the pathway: by sequence model
